Organism: Homo sapiens
Source: CollecTRI2
Regulator class: transcription cofactor
Content: signed links from curated resources and from text mining of abstracts (ExTRI2); counts in brackets are statements of an increase or a decrease

Activated targets (2):
- CHGA (chromogranin A): ExTRI2; PMID 25398765
- ALPP (alkaline phosphatase, placental): ExTRI2; PMID 29378183

Repressed targets (10):
- CEBPA (CCAAT enhancer binding protein alpha): ExTRI2; PMID 32703401
- EHMT1 (euchromatic histone lysine methyltransferase 1): ExTRI2; PMID 29378183
- EPB42 (erythrocyte membrane protein band 4.2): ExTRI2; PMID 19799863
- GAP43 (growth associated protein 43): ExTRI2; PMID 19026687
- GFI1 (growth factor independent 1 transcriptional repressor): ExTRI2 (1 up, 1 down); PMID 16966434, 25398765
- LGR5 (leucine rich repeat containing G protein-coupled receptor 5): ExTRI2; PMID 37790452
- NEUROG2 (neurogenin 2): ExTRI2; PMID 19646530
- RUNX1T1 (RUNX1 partner transcriptional co-repressor 1): ExTRI2; PMID 22443175
- RUNX2 (RUNX family transcription factor 2): ExTRI2 (0 up, 2 down); PMID 29378183
- TAL1 (TAL bHLH transcription factor 1, erythroid differentiation factor): ExTRI2; PMID 19799863

Targets with no sign in the literature, given a negative sign by the database's default rules (3):
- SNTA1 (syntrophin alpha 1): ExTRI2; PMID 9790752
- TP53 (tumor protein p53): ExTRI2; PMID 32717899
- GCLC (glutamate-cysteine ligase catalytic subunit): ExTRI2; PMID 32717899

Regulator: CBFA2T2 (CBFA2/RUNX1 partner transcriptional co-repressor 2)
